2-oxoglutaryl-CoA (cpd24184) in ModelSEED biochemistry

formula C26H35N7O20P3S, charge -5, mass 895.0; SMILES CC(C)(COP(=O)([O-])OP(=O)([O-])OC[C@H]1O[C@@H](n2cnc3c(N)ncnc32)[C@H](O)[C@@H]1OP(=O)([O-])[O-])[C@@H](O)C(=O)NCCC(=O)NCCSC(=O)C(=O)CCC(=O)[O-]; InChIKey QYHKIXYHXCJHTR-CITAKDKDSA-I

Synonyms: 2-Oxoglutaroyl-CoA; alpha-ketoglutaryl-CoA

KEGG C20447; MetaCyc CPD-14112

Formed in:
- 2-Hydroxyglutaryl-CoA => 2 H+ + 2-oxoglutaryl-CoA (rxn23382)
- H2O + S-(5-Hydroxy-2-furoyl)-CoA => 2-oxoglutaryl-CoA (rxn40083)
- (2Z)-2-hydroxypent-2-enedioyl-CoA <=> 2-oxoglutaryl-CoA (rxn42279)
- Glutaryl-CoA => Glutarate + 2-oxoglutaryl-CoA (rxn44531)
Consumed in:
- H2O + 2-oxoglutaryl-CoA => CoA + 2-Oxoglutarate + H+ (rxn23383)